The non-canonical inflammasome mediated by CASP4 upon lipopolysaccharide-binding (Human)
GO-CAM causal activity model. Organism: Homo sapiens.
Gene products: CASP4, GSDMD, IL18, NLRP3, PYCARD

Steps, upstream to downstream:
1. lipid binding, enabled by CASP4 [direct assay: PMID 25119034]
   input: lipid A(4-) [PMID 25119034]
   occurs in: cytosol [PMID 23661706]
   part of: defense response to bacterium (part of non-canonical inflammasome complex assembly) [PMID 25119034]
   directly positively regulates (+) step 2 (CASP4 cysteine-type endopeptidase activity) [direct assay: PMID 25119034]
2. cysteine-type endopeptidase activity, enabled by CASP4 [direct assay: PMID 34671164]
   input: CASP4 [PMID 34671164]
   occurs in: cytosol [PMID 23661706]
   part of: protein maturation (part of non-canonical inflammasome complex assembly) [PMID 34671164]
   directly positively regulates (+) step 4 (CASP4 cysteine-type endopeptidase activity) [sequence similarity: PMID 30135078]; step 3 (CASP4 cysteine-type endopeptidase activity) [direct assay: PMID 34671164]
3. cysteine-type endopeptidase activity, enabled by CASP4 [direct assay: PMID 37993712, PMID 37993714]
   input: IL18 [PMID 37993712, PMID 37993714]
   occurs in: cytosol [PMID 23661706]
   part of: protein maturation (part of non-canonical inflammasome complex assembly) [PMID 37993712, PMID 37993714]
   provides input for step 6 (GSDMD wide pore channel activity) [direct assay: PMID 37993712, PMID 37993714]
4. cysteine-type endopeptidase activity, enabled by CASP4 [direct assay: PMID 26375003]
   input: GSDMD [PMID 26375003]
   occurs in: cytosol [PMID 23661706]
   part of: protein maturation (part of non-canonical inflammasome complex assembly) [PMID 25119034]
   directly positively regulates (+) step 5 (GSDMD phosphatidylinositol-4,5-bisphosphate binding) [direct assay: PMID 26375003]
5. phosphatidylinositol-4,5-bisphosphate binding, enabled by GSDMD [direct assay: PMID 27281216]
   occurs in: plasma membrane [PMID 32109412]
   part of: pyroptotic inflammatory response [PMID 32109412]
   directly positively regulates (+) step 6 (GSDMD wide pore channel activity) [direct assay: PMID 27281216]
6. wide pore channel activity, enabled by GSDMD [direct assay: PMID 33883744]
   input: IL18 [PMID 37993712, PMID 37993714]
   occurs in: plasma membrane [PMID 33883744]
   part of: protein secretion (part of positive regulation of inflammatory response (part of pyroptotic inflammatory response)) [PMID 37993712, PMID 37993714]
   is causally upstream of, positive effect (+) step 8 (NLRP3 signaling adaptor activity) [direct assay: PMID 33883744]; step 7 (IL18 cytokine activity) [direct assay: PMID 33883744]
7. cytokine activity, enabled by IL18 [direct assay: PMID 14528293, PMID 25500532]
   occurs in: extracellular region [PMID 33883744]
   part of: interleukin-18-mediated signaling pathway [PMID 14528293, PMID 25500532]
8. signaling adaptor activity, enabled by NLRP3 [direct assay: PMID 35114687, PMID 35254907]
   input: PYCARD [PMID 21880711, PMID 27432880]
   occurs in: membrane [PMID 30487600]
   part of: NLRP3 inflammasome complex assembly [PMID 35114687, PMID 35254907]